Organism: Severe acute respiratory syndrome coronavirus 2
Assembly: Heteroheptamer

Components:
- the complex SARS-CoV-2 cleaved Spike protein complex (CPX-5682), 1 copy
- ACE2 (Angiotensin-converting enzyme 2, UniProt Q9BYF1), 1 copy

All protein subunits: ACE2, S
Disease: Severe acute respiratory syndrome (SARS) [EFO:0000694]: A viral respiratory infection caused by the SARS coronavirus. It is transmitted through close person-to-person contact. It is manifested with high fever, headache, dry cough and myalgias. It may progress to pneumonia and cause death.
PDB structures: 7cac, 7ct5, 7c8d, 6lzg, 6vsb, 6vxx, 6vyb, 6vw1, 6m0j, 7a95, 7a91, 7a94, 7a97, 7a96, 7kj3, 7kj5, 7kj2, 7kl9, 7kmz, 7df4, 7kmb, 7knb, 7kms, 7a92, 7a98, 7kne, 7knh, 7mjm, 7dx5, 7dx7, 7dx8, 7dx9, 7dwy, 7dx6, 7v82, 7v89, 7v81, 7v88, 7v85, 7v8a, 7v83, 7v7z, 7v86, 7edj
EMDB maps: EMD-30326, EMD-30460, EMD-30305, EMD-21457, EMD-21374, EMD-21375, EMD-21452, EMD-11685, EMD-11681, EMD-11684, EMD-11687, EMD-11686, EMD-22892, EMD-22894, EMD-22891, EMD-22916, EMD-30661, EMD-22922, EMD-22932, EMD-22941, EMD-22927, EMD-11682, EMD-11688, EMD-22943, EMD-22949, EMD-23878, EMD-30896, EMD-30898, EMD-30899, EMD-30900, EMD-30889, EMD-30897, EMD-31787, EMD-31794, EMD-31786, EMD-31793, EMD-31790, EMD-31795, EMD-31788, EMD-31791, EMD-31784, EMD-31073
Evidence: physical interaction evidence used in manual assertion (ECO:0000353); intact:EBI-25475360
References: PMID 32203189, PMID 32075877, PMID 31987001, PMID 32155444, PMID 15479853, PMID 32015508, PMID 32225176

Complex: SARS-CoV-2 Spike - human ACE2 receptor complex
Complex Portal accession: CPX-5683

Binding of SARS-CoV-2 coronavirus Spike protein to human receptor ACE2 facilitates virus entry into host cell.

Gene Ontology: membrane (GO:0016020); receptor-mediated virion attachment to host cell (GO:0046813); membrane fusion (GO:0061025); receptor-mediated endocytosis of virus by host cell (GO:0019065); viral entry into host cell (GO:0046718)